PHOSPHO-TORASP (cpd29521) in ModelSEED biochemistry

Formed in:
- PHOSPHO-TORS <=> PHOSPHO-TORASP (rxn29015)
Consumed in:
- PHOSPHO-TORASP <=> PHOSPHO-TORS850 (rxn29014)